MNXR193888: reaction in the MetaNetX namespace

Reaction: [hydroxy(sulfanidyl)sulfanylidene-lambda5-arsanyl]sulfanide (MNXM1132893) + hydrogen sulfide (MNXM1366460) = [disulfanidyl(sulfanylidene)-lambda5-arsanyl]sulfanide (MNXM1132894) + H2O (WATER)
Mass and charge balanced.
Compounds:
- [hydroxy(sulfanidyl)sulfanylidene-lambda5-arsanyl]sulfanide (MNXM1132893; metacycM:CPD-24399), HAsOS3, charge -2, SMILES [H]O[As](=S)([S-])[S-]
- hydrogen sulfide (MNXM1366460; chebi:29919), HS, charge -1, SMILES [H][S-]
- [disulfanidyl(sulfanylidene)-lambda5-arsanyl]sulfanide (MNXM1132894; metacycM:CPD-24400), AsS4, charge -3, SMILES S=[As]([S-])([S-])[S-]
- H2O (WATER; mnx:WATER), H2O, charge 0, SMILES [H]O[H]

The same reaction in each source database:
- MetaCyc RXN-22406: [hydroxy(sulfanidyl)sulfanylidene-lambda5-arsanyl]sulfanide + hydrogen sulfide => [disulfanidyl(sulfanylidene)-lambda5-arsanyl]sulfanide + H2O + H+
